Pathway figure: Network diagram representing the regulatory effects with top consistency scores
Paper: Ingenuity pathway analysis of differentially expressed genes involved in signaling pathways and molecular networks in RhoE gene-edited cardiomyocytes. Zhongming Shao, et al. Int J Mol Med. 2020 Sep;46(3):1225-1238. PMC7388835, F5
Candidate Homo sapiens genes, from OCR of the figure and alias matching: IKBKG, RIPK2, CHUK, CD28, SERPINE1, STAT1

Caption: Network diagram representing the regulatory effects with top consistency scores. After RhoE-knockout, the top network, which yielded a consistency score=8.043, was 'adhesion of endothelial cells, recruitment of myeloid cells'. Possible regulatory pathways regulating the recruitment of myeloid cells and adhesion of endothelial cells are displayed.
